Operon: insA5B5AB5
Species: Escherichia coli K-12 MG1655
Database: RegulonDB 14.5
Location: 1978518-1979215, reverse strand
Promoter sequences: the transcription start is the capital letter

Genes in order:
1. insA5 (b1894): IS1 protein InsA
2. insAB5 (None): InsAB' transposase
3. insB5 (b1893): IS1 protein InsB

Transcription units:
- insA5, insB5, insAB5, from promoter insA-5p, start -11 from insA5, sequence gacttatacatttatgggtgatgctgccaacttactgatttagtgtatgatggtgtttttGaggtgctccagtggcttctg. Weak evidence.
